MNXR99757: Alpha-(1,3)-fucosyltransferase

Reaction: GDP + V3Fuc-nLc6Cer = GDP-L-fucose + I-antigen
Not balanced or not checked.
Compounds:
- GDP (MNXM1103285; chebi:58189), C10H12N5O11P2, charge -3, SMILES NC1=NC2=C(N=CN2[C@@H]2O[C@H](COP(=O)([O-])OP(=O)([O-])[O-])[C@@H](O)[C@H]2O)C(=O)N1
- V3Fuc-nLc6Cer (MNXM13247; biggM:fuc132galacglcgal14acglcgalgluside_hs)
- GDP-L-fucose (MNXM1364175; chebi:17009), C16H25N5O15P2, charge 0, SMILES C[C@@H]1OC(OP(=O)(O)OP(=O)(O)OC[C@H]2O[C@@H](N3C=NC4=C3N=C(N)NC4=O)[C@H](O)[C@@H]2O)[C@@H](O)[C@H](O)[C@@H]1O
- I-antigen (MNXM5179; biggM:galacglcgal14acglcgalgluside_hs), C73H125N4O43*, charge 0, SMILES [*]C(=O)N[C@@H](CO[C@@H]1O[C@H](CO)[C@@H](O[C@@H]2O[C@H](CO)[C@H](O)[C@H](O[C@@H]3O[C@H](CO)[C@@H](O[C@@H]4O[C@H](CO[C@@H]5O[C@H](CO)[C@@H](O[C@@H]6O[C@H](CO)[C@H](O)[C@H](O)[C@H]6O)[C@H](O)[C@H]5NC(C)=O)[C@H](O)[C@H](O[C@@H]5O[C@H](CO)[C@@H](O[C@@H]6O[C@H](CO)[C@H](O)[C@H](O)[C@H]6O)[C@H](O)[C@H]5NC(C)=O)[C@H]4O)[C@H](O)[C@H]3NC(C)=O)[C@H]2O)[C@H](O)[C@H]1O)[C@H](O)/C=C/CCCCCCCCCCCCC

The same reaction in each source database:
- BiGG FUT96g (Alpha-(1,3)-fucosyltransferase): GDP C10H12N5O11P2 + H+ + V3Fuc-nLc6Cer = I-antigen + GDP-L-fucose
